SynGO synapse annotation of Rpl21
GO-CAM causal activity model. Organism: Mus musculus.
Rationale: 14/5/2018 Pim rule: NAS_CPLX_1 rationale: Polyribosomes are present in dendritic spines (PMID:12165474, electron microscopy). RL21 is a generally accepted constituent of the ribosome. No functions of RL21 are known independent from the ribosomal complex. Inference to term 'ribosome (GO:0005840)' part_of 'postsynapse (GO:0098794)' is trivial. C_ref CC: PMID:12165474 (dendritic spine head) P_inf CC: SynGO ID #3152 P_inf CC additional: - Bayes et al.(2012), PMID:23071613, TableS1, prep:psd - Distler et al.(2014), PMID:25211037, Table S1, prep:synapse Complex membership: RL21 protein is a fixed member of the 60S ribosomal subunit complex. - Shown in crystal structure (PMID:28138070, see Fig.1, name: eL21) - GO annotations to 'structural constituent of ribosome' (ISO and IEA). Experimental description: "In-depth protein profiling of the postsynaptic density from mouse hippocampus using data-independent acquisition proteomics."
Gene products: Rpl21

Annotated activities:
1. activity of Rpl21 [author statement without traceable support: PMID 25211037]
   occurs in: ribosome (part of postsynapse) [PMID 25211037]